ModelSEED model template for archaea, version 6. Each reaction is followed by the functional roles that bring it into a model.

H2O + Chitobiose => 2 N-Acetyl-D-glucosamine (rxn00016; conditional)
  requires: Beta-hexosaminidase (EC 3.2.1.52) OR Beta N-acetyl-glucosaminidase (EC 3.2.1.52)
H2O + N-Acetyl-D-glucosamine <=> Acetate + GLUM (rxn00891; conditional)
Acetyl-CoA + GLUM => CoA + H+ + N-Acetyl-D-glucosamine (rxn00895; conditional)
ATP + N-Acetyl-D-glucosamine => ADP + H+ + N-Acetyl-D-glucosamine 6-phosphate (rxn00892; conditional)
  requires: predicted N-acetylglucosamine kinase, glucokinase-like (EC 2.7.1.59) OR N-acetyl-D-glucosamine kinase (EC 2.7.1.59)
H2O + N-Acetyl-D-glucosamine 6-phosphate <=> Acetate + D-Glucosamine phosphate (rxn01484; conditional)
  requires: N-acetylglucosamine-6-phosphate deacetylase (EC 3.5.1.25) OR N-acetylgalactosamine-6-phosphate deacetylase
H2O + D-Glucosamine phosphate => NH3 + D-fructose-6-phosphate (rxn00552; conditional)
  requires: Glucosamine-6-phosphate deaminase (EC 3.5.99.6) OR Glucosamine-6-phosphate deaminase [isomerizing], alternative (EC 3.5.99.6)
L-Glutamine + D-fructose-6-phosphate <=> L-Glutamate + D-Glucosamine phosphate (rxn00555; conditional)
  requires: Glutamine--fructose-6-phosphate aminotransferase [isomerizing] (EC 2.6.1.16)
Acetyl-CoA + D-Glucosamine phosphate => CoA + H+ + N-Acetyl-D-glucosamine 6-phosphate (rxn01483; conditional)
  requires: Glucosamine 6-phosphate N-acetyltransferase (EC 2.3.1.4)
N-Acetyl-D-glucosamine 6-phosphate <=> N-Acetyl-D-glucosamine1-phosphate (rxn01505; conditional)
  requires: Phosphoacetylglucosamine mutase (EC 5.4.2.3)
UTP + N-Acetyl-D-glucosamine1-phosphate => PPi + UDP-N-acetylglucosamine (rxn00293; conditional)
  requires: (Glucosamine-1-phosphate N-acetyltransferase (EC 2.3.1.157) AND N-acetylglucosamine-1-phosphate uridyltransferase (EC 2.7.7.23)) OR N-acetylglucosamine-1-phosphate uridyltransferase eukaryotic (EC 2.7.7.23)
H2O + UDP-N-acetylglucosamine => UDP + N-Acetyl-D-mannosamine (rxn00292; conditional)
  requires: UDP-N-acetylglucosamine 2-epimerase (EC 5.1.3.14) OR UDP-N-acetylglucosamine 2-epimerase (hydrolyzing) (EC 3.2.1.183)
H2O + Phosphoenolpyruvate + N-Acetyl-D-mannosamine => Phosphate + Neu5Ac (rxn01316; conditional)
  requires: N-acetylneuraminate synthase (EC 2.5.1.56)
CTP + Neu5Ac => PPi + H+ + CMP-N-acetylneuraminate (rxn00827; conditional)
  requires: N-Acetylneuraminate cytidylyltransferase (EC 2.7.7.43)
UDP-glucose <=> UDP-galactose (rxn00214; conditional)
  requires: UDP-glucose 4-epimerase (EC 5.1.3.2)
H2O + 2 NAD + UDP-galactose <=> 2 NADH + 3 H+ + UDPgalacturonate (rxn00354; gapfilling)
PPi + UDPgalacturonate <=> UTP + D-Galacturonate 1-phosphate (rxn01909; conditional)
UTP + D-Galactose 1-phosphate => PPi + UDP-galactose (rxn00355; conditional)
  requires: Galactose-1-phosphate uridylyltransferase (EC 2.7.7.10)
UDP-glucose + D-Galactose 1-phosphate <=> UDP-galactose + Glucose-1-phosphate (rxn00701; conditional)
  requires: UDP-glucose---hexose-1-phosphate uridylyltransferase (EC 2.7.7.12) AND Galactose-1-phosphate uridylyltransferase (EC 2.7.7.10) AND Galactose-1-phosphate uridylyltransferase (EC 2.7.7.12)
ATP + Glucose-1-phosphate => PPi + ADPglucose (rxn00695; conditional)
  requires: Glucose-1-phosphate adenylyltransferase (EC 2.7.7.27) AND Glycogen biosynthesis protein GlgD, glucose-1-phosphate adenylyltransferase family
UDP-glucose <=> H2O + UDP-4-oxo-6-deoxy-D-glucose (rxn00215; conditional)
  requires: UDP-glucose 4,6-dehydratase (EC 4.2.1.76)
ATP + Galactose => ADP + H+ + D-Galactose 1-phosphate (rxn00808; conditional)
  requires: Galactokinase (EC 2.7.1.6)
ATP + alpha-D-Galactose <=> ADP + H+ + D-Galactose 1-phosphate (rxn15121; conditional)
  requires: Galactokinase (EC 2.7.1.6)
ATP + D-Mannose => ADP + H+ + D-mannose-6-phosphate (rxn00975; conditional)
  requires: Hexokinase (EC 2.7.1.1)
D-mannose-6-phosphate <=> D-Mannose1-phosphate (rxn01329; conditional)
  requires: Phosphomannomutase (EC 5.4.2.8) OR Phosphomannomutase (EC 5.4.2.8) => Colanic acid
GDP + D-Mannose1-phosphate => Phosphate + GDP-mannose (rxn00640; conditional)
  requires: Mannose-1-phosphate guanylyltransferase (GDP) (EC 2.7.7.22) OR Mannose-1-phosphate guanylyltransferase (EC 2.7.7.13 ) OR Mannose-1-phosphate guanylyltransferase (EC 2.7.7.13) => Colanic acid
H2O + 2 NAD + GDP-mannose <=> 2 NADH + 3 H+ + GDP-D-mannuronate (rxn00638; conditional)
  requires: GDP-mannose 6-dehydrogenase (EC 1.1.1.132)
H+ + UDPglucuronate => CO2 + UDP-xylose (rxn01007; conditional)
  requires: UDP-glucuronate decarboxylase (EC 4.1.1.35)
UTP + alpha-D-Xylose 1-phosphate => PPi + H+ + UDP-xylose (rxn01074; conditional)
UDP-L-arabinose <=> UDP-xylose (rxn01075; conditional)
UDPglucuronate <=> UDPgalacturonate (rxn01008; conditional)
H+ + UDPgalacturonate => CO2 + UDP-L-arabinose (rxn01910; conditional)
UTP + beta-L-Arabinose 1-phosphate => PPi + UDP-L-arabinose (rxn06306; conditional)
H+ + UDPglucuronate => CO2 + UDP-apiose (rxn01009; gapfilling)
UDPglucuronate <=> UDP-L-iduronate (rxn01010; conditional)
ATP + L-Arabinose => ADP + H+ + beta-L-Arabinose 1-phosphate (rxn01287; conditional)
ATP + D-Galacturonate => ADP + H+ + D-Galacturonate 1-phosphate (rxn01455; conditional)
D-Glucosamine1-phosphate <=> D-Glucosamine phosphate (rxn01485; conditional)
  requires: Phosphoglucosamine mutase (EC 5.4.2.10)
ATP + GLUM => ADP + H+ + D-Glucosamine phosphate (rxn01439; conditional)
ATP + L-Fucose => ADP + H+ + L-Fucose 1-phosphate (rxn02262; conditional)
GTP + L-Fucose 1-phosphate => PPi + GDP-L-fucose (rxn01431; conditional)
NADP + GDP-L-fucose <=> NADPH + H+ + GDP-4-dehydro-D-rhamnose (rxn03962; conditional)
  requires: GDP-L-fucose synthetase (EC 1.1.1.271)
NAD + GDP-6-deoxy-D-talose <=> NADH + H+ + GDP-4-dehydro-D-rhamnose (rxn02437; conditional)
NAD + GDP-D-rhamnose <=> NADH + H+ + GDP-4-dehydro-D-rhamnose (rxn02438; conditional)
NADP + GDP-6-deoxy-D-talose <=> NADPH + H+ + GDP-4-dehydro-D-rhamnose (rxn02439; conditional)
NADP + GDP-D-rhamnose <=> NADPH + H+ + GDP-4-dehydro-D-rhamnose (rxn02440; conditional)
H2O + NAD + CDP-4-dehydro-3,6-dideoxy-D-glucose <=> NADH + H+ + CDP-4-dehydro-6-deoxy-D-glucose (rxn02432; conditional)
H2O + NADP + CDP-4-dehydro-3,6-dideoxy-D-glucose <=> NADPH + H+ + CDP-4-dehydro-6-deoxy-D-glucose (rxn02433; conditional)
CTP + NeuNGc => PPi + H+ + CMP-NeuNGc (rxn02943; conditional)
NADPH + H+ + CDP-4-dehydro-3,6-dideoxy-D-glucose <=> NADP + CDPparatose (rxn02974; gapfilling)
CDPparatose <=> CDPtyvelose (rxn02975; conditional)
  requires: CDP-paratose 2-epimerase (EC 5.1.3.10)
Acetyl-CoA + D-Glucosamine1-phosphate => CoA + H+ + N-Acetyl-D-glucosamine1-phosphate (rxn03638; conditional)
  requires: Glucosamine-1-phosphate N-acetyltransferase (EC 2.3.1.157) AND N-acetylglucosamine-1-phosphate uridyltransferase (EC 2.7.7.23)
UDP-glucose + Sulfite <=> H2O + UDP-6-sulfoquinovose (rxn04027; conditional)
D-Mannose + Protein N-pros-phosphohistidine <=> D-mannose-6-phosphate + Protein histidine (rxn06201; conditional)
D-Glucose + Protein N-pros-phosphohistidine <=> D-glucose-6-phosphate + Protein histidine (rxn06231; conditional)
Glucose-1-phosphate <=> D-glucose-6-phosphate (rxn00704; conditional)
  requires: Phosphoglucomutase (EC 5.4.2.2)
NAD + UDPglucuronate => NADH + CO2 + UDP-L-Ara4O (rxn07473; conditional)
  requires: UDP-glucuronic acid dehydrogenase (UDP-4-keto-hexauronic acid decarboxylating) (EC 1.1.1.305) AND UDP-glucuronic acid oxidase (UDP-4-keto-hexauronic acid decarboxylating) (EC 1.1.1.305)
L-Glutamate + UDP-L-Ara4O <=> 2-Oxoglutarate + UDP-L-Ara4N (rxn07474; conditional)
  requires: UDP-4-amino-4-deoxy-L-arabinose--oxoglutarate aminotransferase (EC 2.6.1.87)
2-Oxoglutarate + UDP-2-acetamido-4-amino-2,4,6-trideoxyglucose <=> L-Glutamate + UDP-2-acetamido-4-dehydro-2,6-dideoxyglucose (rxn03122; conditional)
H2O + MurNAc 6-phosphate <=> H+ + D-Lactate + N-Acetyl-D-glucosamine 6-phosphate (rxn08044; conditional)
  requires: N-acetylmuramic acid 6-phosphate etherase OR N-acetylmuramic acid 6-phosphate etherase (EC 4.2.1.126)
N-Acetyl-D-glucosamine 6-phosphate <=> N-Acetylmannosamine 6-phosphate (rxn01506; conditional)
  requires: N-acetylmannosamine-6-phosphate 2-epimerase (EC 5.1.3.9)
Phosphate + N-Acetylneuraminate 9-phosphate <=> H2O + Phosphoenolpyruvate + H+ + N-Acetylmannosamine 6-phosphate (rxn03064; conditional)
H2O + N-Acetylneuraminate 9-phosphate => Phosphate + H+ + Neu5Ac (rxn01317; conditional)
Neu5Ac <=> Pyruvate + N-Acetyl-D-mannosamine (rxn01322; conditional)
  requires: N-acetylneuraminate lyase (EC 4.1.3.3)
ATP + N-Acetyl-D-mannosamine => ADP + H+ + N-Acetylmannosamine 6-phosphate (rxn01951; conditional)
  requires: N-acetylmannosamine kinase (EC 2.7.1.60)
NADPH + H+ + CDP-4-dehydro-3,6-dideoxy-D-glucose <=> NADP + CDP-abequose (rxn13999; conditional)
NADH + H+ + CDP-4-dehydro-3,6-dideoxy-D-glucose epimer <=> NAD + CDP-ascarylose (rxn14262; gapfilling)
NADPH + H+ + CDP-4-dehydro-3,6-dideoxy-D-glucose epimer <=> NADP + CDP-ascarylose (rxn14378; gapfilling)
ATP + alpha-D-Glucose <=> ADP + H+ + alpha-D-Glucose 6-phosphate (rxn15249; conditional)
  requires: Glucokinase (EC 2.7.1.2) OR Hexokinase (EC 2.7.1.1)
Glucose-1-phosphate <=> alpha-D-Glucose 6-phosphate (rxn20583; conditional)
  requires: Phosphoglucomutase (EC 5.4.2.2)
UDP-N-acetylglucosamine <=> UDP-N-acetyl-D-galactosamine (rxn00295; conditional)
  requires: UDP-N-acetylglucosamine 4-epimerase (EC 5.1.3.7) OR UDP-N-acetylglucosaminuronic acid 4-epimerase (EC 5.1.3.7)
H2O + 2 NAD + UDP-N-acetyl-D-galactosamine <=> 2 NADH + 3 H+ + UDP-N-acetyl-D-galactosaminuronic acid (rxn04703; gapfilling)
UDP-N-acetyl-D-glucosaminouronate <=> UDP-N-acetyl-D-galactosaminuronic acid (rxn14342; conditional)
UDP-N-acetylglucosamine <=> UDP-N-acetyl-D-mannosamine (rxn00297; conditional)
  requires: UDP-N-acetylglucosamine 2-epimerase (EC 5.1.3.14)
UDP + N-Acetyl-D-mannosamine <=> H2O + UDP-N-acetyl-D-mannosamine (rxn01953; conditional)
N-Acetyl-D-glucosamine <=> N-Acetyl-D-mannosamine (rxn00897; conditional)
  requires: N-acylglucosamine 2-epimerase (EC 5.1.3.8)
H2O + 2 NAD + UDP-N-acetylglucosamine <=> 2 NADH + 3 H+ + UDP-N-acetyl-D-glucosaminouronate (rxn00298; conditional)
  requires: UDP-N-acetyl-D-glucosamine 6-dehydrogenase (EC 1.1.1.136) OR UDP-N-acetylglucosamine 6-dehydrogenase (EC 1.1.1.136)
UDP-N-acetylglucosamine + Phosphoenolpyruvate => Phosphate + UDP-N-acetylglucosamine enolpyruvate (rxn00461; conditional)
  requires: UDP-N-acetylglucosamine 1-carboxyvinyltransferase (EC 2.5.1.7)
NAD + UDP-MurNAc <=> NADH + H+ + UDP-N-acetylglucosamine enolpyruvate (rxn02284; conditional)
GTP + D-Mannose1-phosphate => PPi + GDP-mannose (rxn00641; conditional)
  requires: Mannose-1-phosphate guanylyltransferase (EC 2.7.7.13 )
GDP-mannose => H2O + GDP-4-dehydro-D-rhamnose (rxn00642; conditional)
  requires: GDP-mannose 4,6-dehydratase (EC 4.2.1.47)
GTP + Glucose-1-phosphate => PPi + GDP-glucose (rxn00700; conditional)
CTP + Glucose-1-phosphate => PPi + CDP-glucose (rxn00702; conditional)
  requires: Glucose-1-phosphate cytidylyltransferase (EC 2.7.7.33)
CDP-glucose => H2O + CDP-4-dehydro-6-deoxy-D-glucose (rxn01750; conditional)
  requires: Similar to CDP-glucose 4,6-dehydratase (EC 4.2.1.45) OR CDP-glucose 4,6-dehydratase (EC 4.2.1.45)
NADP + UDP-MurNAc <=> NADPH + H+ + UDP-N-acetylglucosamine enolpyruvate (rxn02285; conditional)
  requires: UDP-N-acetylenolpyruvoylglucosamine reductase (EC 1.1.1.158) OR UDP-N-acetylenolpyruvoylglucosamine reductase (EC 1.3.1.98)
H2O + 2 NAD + UDP-N-acetyl-D-mannosamine <=> 2 NADH + 3 H+ + UDP-N-acetyl-D-mannosaminouronate (rxn02377; conditional)
  requires: UDP-N-acetyl-D-mannosamine dehydrogenase (EC 1.1.1.-) OR UDP-N-acetyl-D-mannosamine dehydrogenase (EC 1.1.1.336)
GLUM + Protein N-pros-phosphohistidine <=> D-Glucosamine phosphate + Protein histidine (rxn06202; conditional)
N-Acetyl-D-glucosamine + Protein N-pros-phosphohistidine <=> N-Acetyl-D-glucosamine 6-phosphate + Protein histidine (rxn06883; conditional)
10-Formyltetrahydrofolate + UDP-L-Ara4N <=> H+ + Tetrahydrofolate + UDP-L-Ara4FN (rxn07475; conditional)
  requires: UDP-4-amino-4-deoxy-L-arabinose formyltransferase (EC 2.1.2.13)
H+ + Undecaprenylphosphate + UDP-L-Ara4FN <=> UDP + Undecaprenyl phosphate alpha-L-Ara4FN (rxn07476; conditional)

Name of this pathway: Amino sugar and nucleotide sugar metabolism